Organism: Homo sapiens
Source: CORUM
Cell line: HEK293T cells
Purification: coimmunoprecipitation; fluorescence technology
Reference: PMID 25073922

Subunits (2):
- CRHR2 (corticotropin releasing hormone receptor 2): Corticotropin-releasing factor receptor 2
- DRD1 (dopamine receptor D1): D(1A) dopamine receptor

Complex: CRHR2alpha-DRD1 complex
Heteromerization between D1 and CRF2 receptors could be responsible for the synergism between dopamine and CRH transmission. CRF2-alpha (Q13324-1) is a splice variant of CRHR2.
Synonyms: CRF2 alpha-D1R receptor complex; D1R-CRF2 alpha receptor complex
Functions: G protein-coupled receptor signaling pathway; G protein-coupled dopamine receptor signaling pathway; cAMP-mediated signaling; response to corticotropin-releasing hormone
